Kinetic measurements of one enzymatic reaction
Homo sapiens: bile acid-CoA:amino acid N-acyltransferase (EC 2.3.1.65).
  - forward direction; rate law Michaelis-Menten; pH 8, 37 °C; concentration(Taurine) 0 to 0.02 M, concentration(Chenodeoxycholoyl-CoA) 0.0002 to 0.0003 M, Vmax 3.883e-07 mol s^-1 g^-1, Km(Taurine) 0.005 M, concentration(unknown compound) 0.12 mg/ml
Homo sapiens: bile acid-CoA:amino acid N-acyltransferase (EC 2.3.1.65), BAAT (Q14032). Source: Subcellular organization of bile acid amidation in human liver: a key issue in regulating the biosynthesis of bile salts (PMID 10884298).
  - forward direction; tissue liver; rate law Michaelis-Menten; pH 8, 37 °C; Km(Taurine) 0.0043 M, concentration(Chenodeoxycholoyl-CoA) 0.0002 to 0.0003 M, concentration(unknown compound) 0.2 mg/ml, Vmax 1.55e-07 mol s^-1 g^-1, concentration(Taurine) 0 to 0.02 M
Rattus norvegicus: bile acid-CoA:amino acid N-acyltransferase (EC 2.3.1.65).
  - forward direction; rate law Michaelis-Menten; pH 7.2, 30 °C; concentration(Taurine) 0.02 M, Vmax 5.083e-05 mol s^-1 g^-1, concentration(Chenodeoxycholoyl-CoA) 1e-05 to 0.0001 M, Km(Chenodeoxycholoyl-CoA) 1.6e-05 M

Reaction: Taurine + Chenodeoxycholoyl-CoA <-> Coenzyme A + Taurochenodeoxycholate (SABIO-RK)